Kinetic measurements of one enzymatic reaction
Gallus gallus: carnosine synthase (EC 6.3.2.11), CARNS1 (D3KCC4). Source: Molecular identification of carnosine synthase as ATP-grasp domain-containing protein 1 (ATPGD1) (PMID 20097752).
  forward direction; tissue breast muscle; 37 °C; Km(beta-Alanine) 3.3e-05 ± 5e-06 M, kcat/Km(beta-Alanine) 6030 M^-1 s^-1, concentration(L-Histidine) 0.003 M, concentration(ATP) 0.003 M, Vmax 1.983e-06 ± 6.667e-08 mol s^-1 g^-1
  forward direction; tissue breast muscle; 37 °C; kcat/Km(ATP) 32 M^-1 s^-1, Vmax 6.05e-08 ± 1.333e-09 mol s^-1 g^-1, concentration(L-Histidine) 0.003 M, concentration(beta-Alanine) 1e-06 M, Km(ATP) 0.00019 ± 1e-05 M
  forward direction; tissue breast muscle; 37 °C; Vmax 5.5e-08 ± 1.5e-09 mol s^-1 g^-1, Km(L-Histidine) 0.0001 ± 1e-05 M, kcat/Km(L-Histidine) 55 M^-1 s^-1, concentration(ATP) 0.003 M, concentration(beta-Alanine) 1e-06 M
Homo sapiens: carnosine synthase (EC 6.3.2.11), CARNS1 (A5YM72). Source: Molecular identification of carnosine synthase as ATP-grasp domain-containing protein 1 (ATPGD1) (PMID 20097752).
  forward direction; tissue brain; recombinant; 37 °C; kcat/Km(beta-Alanine) 1280 M^-1 s^-1, concentration(ATP) 0.003 M, Vmax 1.088e-06 ± 3.5e-08 mol s^-1 g^-1, Km(beta-Alanine) 9e-05 ± 1e-05 M, concentration(L-Histidine) 0.003 M
  forward direction; tissue brain; recombinant; 37 °C; kcat/Km(ATP) 3 M^-1 s^-1, Vmax 1.267e-08 ± 1.667e-10 mol s^-1 g^-1, concentration(beta-Alanine) 1e-06 M, Km(ATP) 0.00042 ± 3e-05 M, concentration(L-Histidine) 0.003 M
  forward direction; tissue brain; recombinant; 37 °C; kcat/Km(L-Histidine) 4 M^-1 s^-1, concentration(ATP) 0.003 M, Km(L-Histidine) 0.00037 ± 5e-05 M, Vmax 1.267e-08 ± 5e-10 mol s^-1 g^-1, concentration(beta-Alanine) 1e-06 M
Mus musculus: carnosine synthase (EC 6.3.2.11), Carns1 (Q6ZPS2). Source: Molecular identification of carnosine synthase as ATP-grasp domain-containing protein 1 (ATPGD1) (PMID 20097752).
  forward direction; tissue muscle; recombinant; 37 °C; concentration(L-Histidine) 0.003 M, Vmax 5e-06 ± 1.667e-07 mol s^-1 g^-1, kcat/Km(beta-Alanine) 1160 M^-1 s^-1, Km(beta-Alanine) 0.00046 ± 4e-05 M, concentration(ATP) 0.003 M
  forward direction; tissue muscle; recombinant; 37 °C; concentration(beta-Alanine) 1e-06 M, Km(ATP) 0.00057 ± 5e-05 M, kcat/Km(ATP) 2 M^-1 s^-1, concentration(L-Histidine) 0.003 M, Vmax 1.117e-08 ± 3.333e-10 mol s^-1 g^-1
  forward direction; tissue muscle; recombinant; 37 °C; kcat/Km(L-Histidine) 10 M^-1 s^-1, concentration(ATP) 0.003 M, Vmax 1e-08 ± 3.333e-10 mol s^-1 g^-1, Km(L-Histidine) 0.00011 ± 1e-05 M, concentration(beta-Alanine) 1e-06 M

Reaction: ATP + L-Histidine + beta-Alanine <-> ADP + Phosphate + Carnosine (SABIO-RK)